Calcitriol
Petromyzon marinus, Comparative Toxicogenomics Database, MeSH D002117

Interactions in context:
- Calcitriol binds to and affects the activity of VDR protein (PMID 25855982)
